MNXR165347: reaction in the MetaNetX namespace

Reaction: an [HMP-P synthase]-L-lysine (MNXM1089835) + pyridoxal 5'-phosphate (MNXM161) = H(+) (MNXM1) + an [HMP-P synthase]-(PLP-imine)-L-lysine (MNXM744049) + H2O (WATER)
Mass and charge balanced.
Compounds:
- an [HMP-P synthase]-L-lysine (MNXM1089835; metacycM:THI5-L-Lysine), C6H13N2O*2, charge 1, SMILES [*]N[C@@H](CCCC[NH3+])C([*])=O
- pyridoxal 5'-phosphate (MNXM161; chebi:597326), C8H8NO6P, charge -2, SMILES CC1=C(O)C(C=O)=C(COP(=O)([O-])[O-])C=N1
- H(+) (MNXM1; mnx:PROTON), H, charge 1, SMILES [H+]
- an [HMP-P synthase]-(PLP-imine)-L-lysine (MNXM744049; metacycM:THI5-Lys-PLP), C14H18N3O6P*2, charge -2, SMILES [*]N[C@@H](CCCC/N=C/C1=C(COP(=O)([O-])[O-])C=NC(C)=C1O)C([*])=O
- H2O (WATER; mnx:WATER), H2O, charge 0, SMILES [H]O[H]

The same reaction in each source database:
- MetaCyc RXN3O-9962: pyridoxal 5'-phosphate + an [HMP-P synthase]-L-lysine => an [HMP-P synthase]-(PLP-imine)-L-lysine + H2O + H+
